Pathway: 3-deoxy-D-manno-octulosonate biosynthesis
Organism: Legionella pneumophila (strain Lens)

Class: Carbohydrate biosynthesis

Sub-pathway: 3-deoxy-D-manno-octulosonate from D-ribulose 5-phosphate
Step 2 of 3: 2-dehydro-3-deoxyphosphooctonate aldolase, gene kdsA (lpl1191), UniProt Q5WXA7, EC 2.5.1.55
  D-arabinose 5-phosphate + phosphoenolpyruvate + H2O = 3-deoxy-alpha-D-manno-2-octulosonate-8-phosphate + phosphate [RHEA:14053]
  Location: Cytoplasm
  Evidence for the pathway: by sequence model
